A drug

Properties:
Formula: C24H28Br2N2O4
Exact mass: 566.0416
Mol weight: 568.30

Efficacy:
Mucolytic

The drug described above: Brovanexine (INN)
KEGG drug D07544
Also called: Bronquimucil (TN)

Comment:
Bromhexine derivative
Chemical structure group: DG01445

Cross-references:
CAS: 54340-61-3
PubChem: 51091866
LigandBox: D07544
J-GLOBAL: J12.453B
